LIN52: pathway-derived functional interactions
Reactome functional interaction network. Organism: Homo sapiens.

LIN52 inhibits (-) and is acted on by [activation, inhibition] E2F1, MAX, MYC.
LIN52 is acted on by [activation, same complex, same reaction, shared input] TFDP1, TFDP2.
LIN52 is acted on by [catalysis] DYRK1A.
LIN52 is acted on by [expression control] FOXA1.
LIN52 is functionally linked, without direction, to [same complex, same reaction, shared input] E2F4, E2F5, RBL2.
LIN52 is functionally linked, without direction, to [same complex, shared input] FOXM1, MYBL2.
LIN52 is functionally linked, without direction, to [same complex] LIN37, LIN54, LIN9, RBBP4.
LIN52 is functionally linked, without direction, to [same reaction] HDAC1, RBL1.